MNXR201094: reaction in the MetaNetX namespace

Reaction: H(+) (MNXM1) + acetate (MNXM26) + H2O2 (MNXM732620) = peracetic acid (MNXM20393) + H2O (WATER)
Mass and charge balanced.

The same reaction in each source database:
- Rhea 68392: peracetic acid + H2O = acetate + H2O2 + H(+)
